# GEMIN7
Organism: Homo sapiens

Complexes listed under this subunit:
1. GEMIN6 x2, GEMIN7 x2 [PDB; PDB:1y96]
2. GEMIN6 x2, GEMIN7 x2, GEMIN8 x2 [PDB; PDB:7bbl]
3. SMN complex: IGHMBP2, GEMIN7, GEMIN8 [Compleat; PMID 19299493, 16434402]